Folic Acid Attenuates High-Fat Diet-Induced Osteoporosis Through the AMPK Signaling Pathway
Folic Acid Attenuates High-Fat Diet-Induced Osteoporosis Through the AMPK Signaling Pathway. Haiting He, et al. Front Cell Dev Biol. 2021;9:791880. PMC8762056, F7

FA regulates lipid metabolism and oxidative stress in mice fed with high-fat diet by activating AMPK signaling pathway, thereby reducing osteoporosis induced by high-fat diet.
